Organism: Homo sapiens
Assembly: Heterooligomer

Components:
BAX (Apoptosis regulator BAX, UniProt Q07812), 8 copies

Reactome: R-HSA-114269
Evidence: physical interaction evidence used in manual assertion (ECO:0000353); intact:EBI-709399
References: PMID 14634621

Complex: BAX oligomer
Complex Portal accession: CPX-1988
Also called: BAX homo-oligomer; Activated BAX

Form membrane associated oligomers, in response to cytotoxic signals, which cause membrane damage and release of apoptotic mediators such as cytochrome C.

Properties: Oligomers initially contain 6-8 proteins but may coalesce into huge clusters.

Gene Ontology: protein insertion into mitochondrial membrane involved in apoptotic signaling pathway (GO:0001844); BAX complex (GO:0097144)